naphthalene degradation to acetyl-CoA

Source: MetaCyc pathway diagram

Identifier: PWY-6956

Processes:
1. O2 + H+ + NADH + naphthalene => (1R,2S)-1,2-dihydronaphthalene-1,2-diol + NAD+
   catalysed by: chlorobenzene dioxygenase (chlorobenzene dioxygenase terminal oxidase small subunit, chlorobenzene dioxygenase terminal oxidase large subunit, chlorobenzene dioxygenase terminal oxidase ferredoxin reductase subunit, chlorobenzene dioxygenase terminal oxidass ferredoxin subunit); nitroarene dioxygenase complex (nitroarene dioxygenase complex ferredoxin reductase component, nitroarene dioxygenase complex oxygenase component β subunit, nitroarene dioxygenase complex oxygenase component α subunit, nitroarene dioxygenase complex ferredoxin component); naphthalene 1,2-dioxygenase complex (NdoC, NdoB, NdoR, NdoA); NDO (naphthalene 1,2-dioxygenase complex ferredoxin reductase component, naphthalene 1,2-dioxygenase complex oxygenase component α subunit, naphthalene 1,2-dioxygenase complex ferredoxin component, naphthalene 1,2-dioxygenase complex oxygenase component β subunit)
2. (1R,2S)-1,2-dihydronaphthalene-1,2-diol + NAD+ => H+ + naphthalene-1,2-diol + NADH
   catalysed by: NahB (inhibited by 2,2'-dipyridyl, 8-hydroxyquinoline, EDTA, p-chloromercuribenzoate)
3. O2 + naphthalene-1,2-diol => H+ + 2-hydroxychromene-2-carboxylate
   catalysed by: NahC (inhibited by Co2+, 2,2'-dipyridyl, bathophenanthroline sulfonate, Hg2+, Fe3+, 8-hydroxyquinoline, Cu2+, 4-methylcatechol, 1,2-naphthoquinone, o-phenanthroline, 3-methylcatechol)
4. 2-hydroxychromene-2-carboxylate => trans-O-hydroxybenzylidenepyruvate
   catalysed by: NahD
5. H2O + trans-O-hydroxybenzylidenepyruvate => pyruvate + salicylaldehyde
   catalysed by: NahE
6. NAD+ + H2O + salicylaldehyde => NADH + salicylate + 2 H+
   catalysed by: NahF
7. NADH + salicylate + 2 H+ + O2 => H2O + NAD+ + CO2 + catechol
   catalysed by: NahW; salicylate monooxygenase; SalA; NahG
8. O2 + catechol => HMS + H+
   catalysed by: catechol 2,3-dioxygenase; pyrogallol dioxygenase / catechol dioxygenase; XylE
9. H2O + HMS => formate + H+ + (2Z)-2-hydroxypenta-2,4-dienoate
   catalysed by: XylF
10. (2Z)-2-hydroxypenta-2,4-dienoate + H2O => (S)-4-hydroxy-2-oxopentanoate
   catalysed by: XylJ; CnbE; TodG; 2-oxopent-4-enoate hydratase; AhdF (needs or is activated by Mg2+) (inhibited by Hg2+); MhpD (needs or is activated by Mn2+) (inhibited by oxalate)
11. (S)-4-hydroxy-2-oxopentanoate <=> pyruvate + acetaldehyde
   catalysed by: 4-hydroxy-2-oxovalerate aldolase; CmtG; DmpG (needs or is activated by Mn2+) (inhibited by NADH, Zn2+); MhpE; TodH; XylK
12. acetaldehyde + coenzyme A + NAD+ <=> H+ + NADH + acetyl-CoA
   catalysed by: acetaldehyde dehydrogenase; CmtH; AdhE; aldehyde dehydrogenase; TodI; AdhE (needs or is activated by Fe2+, 3-pyridinecarboxaldehyde adenine dinucleotide, NAD+, a thiol) (inhibited by benzaldehyde, ADP-D-ribose, AMP, guaiacol); DmpF; 133318 [chloroplast]; MhpF; EutE
